MNXR157242: Fatty acid transport (20:5(5Z,8Z,11Z,14Z,17Z)) (Cytosol to peroxisome; ATP dependent)

Reaction: H(+) (MNXM1) [side 1] + ADP (MNXM40333) [side 1] + (5Z,8Z,11Z,14Z,17Z)-eicosapentaenoate (MNXM727959) [side 2] + phosphate (MNXM9) [side 1] = ATP (MNXM3) [side 1] + (5Z,8Z,11Z,14Z,17Z)-eicosapentaenoate (MNXM727959) [side 1] + H2O (WATER) [side 1]
Mass and charge balanced. Transport between compartments.
Compounds:
- H(+) (MNXM1; mnx:PROTON), H, charge 1, SMILES [H+]
- ADP (MNXM40333; chebi:456216), C10H12N5O10P2, charge -3, SMILES NC1=NC=NC2=C1N=CN2[C@@H]1O[C@H](COP(=O)([O-])OP(=O)([O-])[O-])[C@@H](O)[C@H]1O
- (5Z,8Z,11Z,14Z,17Z)-eicosapentaenoate (MNXM727959; chebi:58562), C20H29O2, charge -1, SMILES CC/C=C\C/C=C\C/C=C\C/C=C\C/C=C\CCCC(=O)[O-]
- phosphate (MNXM9; chebi:43474), HO4P, charge -2, SMILES [H]OP(=O)([O-])[O-]
- ATP (MNXM3; chebi:30616), C10H12N5O13P3, charge -4, SMILES NC1=NC=NC2=C1N=CN2[C@@H]1O[C@H](COP(=O)([O-])OP(=O)([O-])OP(=O)([O-])[O-])[C@@H](O)[C@H]1O
- H2O (WATER; mnx:WATER), H2O, charge 0, SMILES [H]O[H]

The same reaction in each source database:
- BiGG FAC205_tx (Fatty acid transport (20:5(5Z,8Z,11Z,14Z,17Z)) (Cytosol to peroxisome; ATP dependent)): ADP C10H12N5O10P2 [cytosol] + H+ [cytosol] + Phosphate [cytosol] + Timnodonic acid C20:5, n-3 [peroxisome] = ATP C10H12N5O13P3 [cytosol] + H2O H2O [cytosol] + Timnodonic acid C20:5, n-3 [cytosol]
- BiGG HMR_0363 (HMR 0363): ADP C10H12N5O10P2 [cytosol] + H+ [cytosol] + Phosphate [cytosol] + Timnodonic acid C20:5, n-3 [extracellular] = ATP C10H12N5O13P3 [cytosol] + H2O H2O [cytosol] + Timnodonic acid C20:5, n-3 [cytosol]
- VMH HMR_0363: Water [cytosol] + ATP [cytosol] + timnodonic acid C20:5, n-3 [cytosol] => h [cytosol] + ADP [cytosol] + hydrogenphosphate [cytosol] + timnodonic acid C20:5, n-3 [extracellular]
